MNXR184368: anthocyanidin 3-O-glucoside 2'''-O-xylosyltransferase

Reaction: UDP (MNXM1102128) + H(+) (MNXM1) + Anthocyanidin-3-O-sambubiosides (MNXM744277) = UDP-alpha-D-xylose (MNXM1363954) + Anthocyanidin-3-O-beta-D-glucosides (MNXM491515)
Mass and charge balanced.
Compounds:
- UDP (MNXM1102128; chebi:58223), C9H11N2O12P2, charge -3, SMILES O=C1C=CN([C@@H]2O[C@H](COP(=O)([O-])OP(=O)([O-])[O-])[C@@H](O)[C@H]2O)C(=O)N1
- H(+) (MNXM1; mnx:PROTON), H, charge 1, SMILES [H+]
- Anthocyanidin-3-O-sambubiosides (MNXM744277; seedM:cpd36665), C26H20O11*9, charge 1, SMILES [*]C1=C([*])C([*])=C(C2=[O+]C3=C([*])C([*])=C([*])C([*])=C3C=C2O[C@@H]2O[C@H](CO)[C@@H](O)[C@H](O)[C@H]2O[C@@H]2OC[C@@H](O)[C@H](O)[C@H]2O)C([*])=C1[*]
- UDP-alpha-D-xylose (MNXM1363954; chebi:57632), C14H20N2O16P2, charge -2, SMILES O=C1C=CN([C@@H]2O[C@H](COP(=O)([O-])OP(=O)([O-])O[C@H]3OC[C@@H](O)[C@H](O)[C@H]3O)[C@@H](O)[C@H]2O)C(=O)N1
- Anthocyanidin-3-O-beta-D-glucosides (MNXM491515; seedM:cpd22373), C21H12O7*9, charge 1, SMILES [*]C1=C([*])C([*])=C(C2=[O+]C3=C([*])C([*])=C([*])C([*])=C3C=C2O[C@@H]2O[C@H](CO)[C@@H](O)[C@H](O)[C@H]2O)C([*])=C1[*]
EC numbers: 2.4.2.51 (anthocyanidin 3-O-glucoside 2'''-O-xylosyltransferase)

The same reaction in each source database:
- ModelSEED rxn42017: UDP-xylose + Anthocyanidin-3-O-beta-D-glucosides = UDP + Anthocyanidin-3-O-sambubiosides
